Gallic acid Metabolism in Pseudomonas putida
Subsystem of Taffi2014 - Extension of metabolic reconstruction of Pseudomonas putida KT2440 with aerobic pathway of PCBs degradation (BioModels MODEL1407250000), a genome-scale metabolic model of Pseudomonas putida. It holds 4 reactions and 1 gene.

1. Gallic acid dioxygenase (GADOX)
   Gallic acid + O2 => 2 H+ + 4-oxalomesaconate (keto form)  (cytoplasm)
   Genes: PP_2518
   Evidence: PMID 16030014

2. 4-oxalmesaconate isomerase (OMAIS), EC 5.3.3.10
   4-oxalomesaconate (keto form) <=> 4-Carboxy-2-hydroxyhexa-2,4-dienedioate  (cytoplasm)

3. 4-oxalmesaconate hydratase (OMAHY), EC 4.2.1.80
   H2O + 4-Carboxy-2-hydroxyhexa-2,4-dienedioate => 4-oxalcitromalate  (cytoplasm)

4. 4-oxalcitromalate aldolase (OCAALD), EC 4.1.3.17
   4-oxalcitromalate => Oxaloacetate + Pyruvate  (cytoplasm)